Modulation of Ferroptosis and Its Role in Central Nervous System Diseases
Mechanisms of Modulation of Ferroptosis and Its Role in Central Nervous System Diseases. Qingyun Tan, et al. Front Pharmacol. 2021;12:657033. PMC8213017, F1

The key regulatory mechanisms of ferroptosis. (A) Lipid metabolism. (B) Iron metabolism. (C) Glutathione-dependent pathway. (D) CoQ10-dependent pathway.

Candidate Homo sapiens genes, from OCR of the figure and alias matching: LPCAT3, ACSL4, ADA, SLC7A11, SLC3A2, GPX4, NCOA4, TF, KLHL27
Candidate Mus musculus genes, from OCR of the figure and alias matching: Lpcat3, Acsl4, Ada, Slc7a11, Slc3a2, Gpx4, oh, Ncoa4, Ipp
